4-chlorobenzo(f)isoquinoline
Homo sapiens, Comparative Toxicogenomics Database, MeSH C495450

4-chlorobenzo(f)isoquinoline results in increased activity of protein:
- CFTR, KCNN4 (PMID 15148241)

4-chlorobenzo(f)isoquinoline results in increased activity of protein mutant form:
- CFTR (PMID 15921678)
